ModelSEED biochemistry: compounds

methyl 8-{[beta-D-galactosyl-(1->3)-N-acetyl-beta-D-glucosamyl]oxy}nonanoate (cpd38758): formula C24H43NO13, charge 0; SMILES COC(=O)CCCCCCCCO[C@@H]1O[C@H](CO)[C@@H](O)[C@H](O[C@@H]2O[C@H](CO)[C@H](O)[C@H](O)[C@H]2O)[C@H]1NC(C)=O; InChIKey QCWPROARBPOGDI-CYABAIRNSA-N; ChEBI 145976; reaction: GDP-beta-L-fucose + methyl 8-{[beta-D-galactosyl-(1->3)-N-acetyl-beta-D-glucosamyl]oxy}nonanoate <=> GDP + H+ + methyl 8-{[beta-D-galactosyl-(1->3)-[alpha-L-fucosyl-(1->4)]-N-acetyl-beta-D-glucosaminyl]oxy}nonanoate (rxn55345)
methyl 8-{[beta-D-galactosyl-(1->3)-[alpha-L-fucosyl-(1->4)]-N-acetyl-beta-D-glucosaminyl]oxy}nonanoate (cpd38759): formula C30H53NO17, charge 0; SMILES COC(=O)CCCCCCCCO[C@@H]1O[C@H](CO)[C@@H](O[C@@H]2O[C@@H](C)[C@@H](O)[C@@H](O)[C@@H]2O)[C@H](O[C@@H]2O[C@H](CO)[C@H](O)[C@H](O)[C@H]2O)[C@H]1NC(C)=O; InChIKey RAWIMSUPKCBBKH-JAXMHQHXSA-N; ChEBI 145977; reaction: GDP-beta-L-fucose + methyl 8-{[beta-D-galactosyl-(1->3)-N-acetyl-beta-D-glucosamyl]oxy}nonanoate <=> GDP + H+ + methyl 8-{[beta-D-galactosyl-(1->3)-[alpha-L-fucosyl-(1->4)]-N-acetyl-beta-D-glucosaminyl]oxy}nonanoate (rxn55345)
methyl 8-{[alpha-L-fucosyl-(1->2)-beta-D-galactosyl-(1->3)-N-acetyl-beta-D-glucosaminyl]oxy}nonanoate (cpd38760): formula C30H53NO17, charge 0; SMILES COC(=O)CCCCCCCCO[C@@H]1O[C@H](CO)[C@@H](O)[C@H](O[C@@H]2O[C@H](CO)[C@H](O)[C@H](O)[C@H]2O[C@@H]2O[C@@H](C)[C@@H](O)[C@@H](O)[C@@H]2O)[C@H]1NC(C)=O; InChIKey QEZKYNPMOCSVNG-JZBPMIOASA-N; ChEBI 145978; reaction: GDP-beta-L-fucose + methyl 8-{[alpha-L-fucosyl-(1->2)-beta-D-galactosyl-(1->3)-N-acetyl-beta-D-glucosaminyl]oxy}nonanoate <=> GDP + H+ + methyl 8-{[alpha-L-fucosyl-(1->2)-beta-D-galactosyl-(1->3)-[alpha-L-fucosyl-(1->4)]-N-acetyl-beta-D-glucosaminyl]oxy}nonanoate (rxn55346)
methyl 8-{[alpha-L-fucosyl-(1->2)-beta-D-galactosyl-(1->3)-[alpha-L-fucosyl-(1->4)]-N-acetyl-beta-D-glucosaminyl]oxy}nonanoate (cpd38761): formula C36H63NO21, charge 0; SMILES COC(=O)CCCCCCCCO[C@@H]1O[C@H](CO)[C@@H](O[C@@H]2O[C@@H](C)[C@@H](O)[C@@H](O)[C@@H]2O)[C@H](O[C@@H]2O[C@H](CO)[C@H](O)[C@H](O)[C@H]2O[C@@H]2O[C@@H](C)[C@@H](O)[C@@H](O)[C@@H]2O)[C@H]1NC(C)=O; InChIKey SPMVUZNAHMSIDA-VQIHNLMTSA-N; ChEBI 145980; reaction: GDP-beta-L-fucose + methyl 8-{[alpha-L-fucosyl-(1->2)-beta-D-galactosyl-(1->3)-N-acetyl-beta-D-glucosaminyl]oxy}nonanoate <=> GDP + H+ + methyl 8-{[alpha-L-fucosyl-(1->2)-beta-D-galactosyl-(1->3)-[alpha-L-fucosyl-(1->4)]-N-acetyl-beta-D-glucosaminyl]oxy}nonanoate (rxn55346)
methyl 8-{[N-acetyl-alpha-neuraminosyl-(2->3)-beta-D-galactosyl-(1->3)-N-acetyl-beta-D-glucosaminyl]oxy}nonanoate (cpd38762): formula C35H59N2O21, charge -1; SMILES COC(=O)CCCCCCCCO[C@@H]1O[C@H](CO)[C@@H](O)[C@H](O[C@@H]2O[C@H](CO)[C@H](O)[C@H](O[C@]3(C(=O)[O-])C[C@H](O)[C@@H](NC(C)=O)[C@H]([C@H](O)[C@H](O)CO)O3)[C@H]2O)[C@H]1NC(C)=O; InChIKey SHEDRPLGXZDJOE-VIXPEKPXSA-M; ChEBI 145984; reaction: GDP-beta-L-fucose + methyl 8-{[N-acetyl-alpha-neuraminosyl-(2->3)-beta-D-galactosyl-(1->3)-N-acetyl-beta-D-glucosaminyl]oxy}nonanoate <=> GDP + H+ + methyl 8-{[N-acetyl-alpha-neuraminosyl-(2->3)-beta-D-galactosyl-(1->3)-[alpha-L-fucosyl-(1->4)]-N-acetyl-beta-D-glucosaminyl]oxy}nonanoate (rxn55347)
methyl 8-{[N-acetyl-alpha-neuraminosyl-(2->3)-beta-D-galactosyl-(1->3)-[alpha-L-fucosyl-(1->4)]-N-acetyl-beta-D-glucosaminyl]oxy}nonanoate (cpd38763): formula C41H69N2O25, charge -1; SMILES COC(=O)CCCCCCCCO[C@@H]1O[C@H](CO)[C@@H](O[C@@H]2O[C@@H](C)[C@@H](O)[C@@H](O)[C@@H]2O)[C@H](O[C@@H]2O[C@H](CO)[C@H](O)[C@H](O[C@]3(C(=O)[O-])C[C@H](O)[C@@H](NC(C)=O)[C@H]([C@H](O)[C@H](O)CO)O3)[C@H]2O)[C@H]1NC(C)=O; InChIKey MRVHODPGJNSPTI-KYXCDNDQSA-M; ChEBI 145985; reaction: GDP-beta-L-fucose + methyl 8-{[N-acetyl-alpha-neuraminosyl-(2->3)-beta-D-galactosyl-(1->3)-N-acetyl-beta-D-glucosaminyl]oxy}nonanoate <=> GDP + H+ + methyl 8-{[N-acetyl-alpha-neuraminosyl-(2->3)-beta-D-galactosyl-(1->3)-[alpha-L-fucosyl-(1->4)]-N-acetyl-beta-D-glucosaminyl]oxy}nonanoate (rxn55347)
julichrome Q6 (cpd38764): formula C19H20O6, charge 0; SMILES CC(=O)O[C@H](C)[C@@H]1c2cc3cccc(O)c3c(O)c2C(=O)C[C@]1(C)O; InChIKey ITWYRVHXDMFLBT-BJBLRFPOSA-N; ChEBI 145986; reaction: O2 + H+ + 2 julichrome Q6 + 2 reduced [2Fe-2S]-[ferredoxin] <=> 2 H2O + julichrome Q6-6 + 2 oxidized [2Fe-2S]-[ferredoxin] (rxn55335)
orlandin (cpd38766): formula C22H17O8, charge -1; SMILES COc1cc(=O)oc2c(-c3c(O)cc(C)c4c(OC)cc(=O)oc34)c([O-])cc(C)c12; InChIKey SSGXAFNGBRRLQM-UHFFFAOYSA-M; synonyms 7'-hydroxy-4,4'-dimethoxy-5,5'-dimethyl-2,2'-dioxo-2H,2'H-[8,8'-bi-1-benzopyran]-7-olate; 7'-hydroxy-4,4'-dimethoxy-5,5'-dimethyl-2,2'-dioxo-2H,2'H-[8,8'-bichromen]-7-olate; orlandin anion; ChEBI 145992; reaction: NADPH + O2 + 2 7-demethylsiderin => 2 H2O + NADP + orlandin (rxn55333)
desertorin A (cpd38767): formula C22H17O8, charge -1; SMILES COc1cc(=O)oc2cc([O-])c(-c3c(O)cc(C)c4c(OC)cc(=O)oc34)c(C)c12; InChIKey PRMZXICFBUXBCX-UHFFFAOYSA-M; synonyms M-desertorin A(1-); desertorin A anion; ChEBI 145993; reaction: NADPH + O2 + 2 7-demethylsiderin => 2 H2O + NADP + desertorin A (rxn55334)
aurasperone A (cpd38768): formula C32H24O10, charge -2; SMILES COc1cc(OC)c2c([O-])c3c(=O)cc(C)oc3c(-c3c(OC)cc4cc5oc(C)cc(=O)c5c([O-])c4c3OC)c2c1; InChIKey QAHRSPAZSGMZMT-UHFFFAOYSA-L; synonyms 6,6',8,8'-tetramethoxy-2,2'-dimethyl-4,4'-dioxo-4H,4'H-[7,10'-bibenzo[g]chromene]-5,5'-bis(olate); 6,6',8,8'-tetramethoxy-2,2'-dimethyl-4,4'-dioxo-4H,4'H-[7,10'-binaphtho[2,3-b]pyran]-5,5'-bis(olate); aurasperone A dianion; ChEBI 146001; reaction: NADPH + O2 + H+ + 2 rubrofusarin B => 2 H2O + NADP + aurasperone A (rxn55332)
julichrome Q6-6 (cpd38769): formula C38H38O12, charge 0; SMILES CC(=O)O[C@H](C)[C@@H]1c2cc3ccc(-c4ccc5cc6c(c(O)c5c4O)C(=O)C[C@](C)(O)[C@@H]6[C@@H](C)OC(C)=O)c(O)c3c(O)c2C(=O)C[C@]1(C)O; InChIKey UYEWMDUNNUBCMC-WJUADSEPSA-N; synonyms (5S,5'S,6S,6'S)-5,5'-bis[(1R)-1-acetoxyethyl]-1,1',6,6',9'-pentahydroxy-6,6'-dimethyl-8,8'-dioxo-5,5',6,6',7,7',8,8'-octahydro[2,2'-bianthracen]-9-olate; ChEBI 146003; reaction: O2 + H+ + 2 julichrome Q6 + 2 reduced [2Fe-2S]-[ferredoxin] <=> 2 H2O + julichrome Q6-6 + 2 oxidized [2Fe-2S]-[ferredoxin] (rxn55335)
monapinone E (cpd38770): formula C23H30O8, charge 0; SMILES COc1cc(O)c2c(O)c3c(cc2c1)C[C@@H](C[C@H](O)C[C@H](O)CCCCCO)OC3=O; InChIKey YHQGYEAIRQPZFF-NUJGCVRESA-N; synonyms (3S)-9,10-dihydroxy-7-methoxy-3-[(2R,4R)-2,4,9-trihydroxynonyl]-3,4-dihydro-1H-naphtho[2,3-c]pyran-1-one; ChEBI 146004; reaction: O2 + 4 monapinone E => 2 H2O + 2 dinapinone E (rxn55337)
dinapinone E (cpd38771): formula C46H58O16, charge 0; SMILES COc1cc2cc3c(c(O)c2c(O)c1-c1c(OC)cc2cc4c(c(O)c2c1O)C(=O)O[C@H](C[C@H](O)C[C@H](O)CCCCCO)C4)C(=O)O[C@H](C[C@H](O)C[C@H](O)CCCCCO)C3; InChIKey CWJCSQVZVOXGSH-GJLCVQKQSA-N; synonyms (3S,3'S)-9,9',10,10'-tetrahydroxy-7,7'-dimethoxy-3,3'-bis[(2R,4R)-2,4,9-trihydroxynonyl]-3,3',4,4'-tetrahydro-1H,1'H-[8,8'-binaphtho[2,3-c]pyran]-1,1'-dione; ChEBI 146005; reaction: O2 + 4 monapinone E => 2 H2O + 2 dinapinone E (rxn55337)
(M)-viriditoxin (cpd38772): formula C34H30O14, charge 0; SMILES COC(=O)C[C@@H]1Cc2cc3c(-c4c(OC)cc(O)c5c(O)c6c(cc45)C[C@@H](CC(=O)OC)OC6=O)c(OC)cc(O)c3c(O)c2C(=O)O1; InChIKey GMCZVCXZGZGZPX-HOTGVXAUSA-N; synonyms (-)-viriditoxin; dimethyl 2,2'-[(3S,3'S,6Ra)-9,9',10,10'-tetrahydroxy-7,7'-dimethoxy-1,1'-dioxo-3,3',4,4'-tetrahydro-1H,1'H-[6,6'-binaphtho[2,3-c]pyran]-3,3'-diyl]diacetate; ChEBI 146007; reaction: O2 + 4 semiviriditoxin => 2 H2O + 2 (M)-viriditoxin (rxn55354)
1-(3,4,5-trihydroxy-7-methoxynaphthalen-2-yl)propan-2-one (cpd38779): formula C14H14O5, charge 0; SMILES COc1cc(O)c2c(O)c(O)c(CC(C)=O)cc2c1; InChIKey GPPDGBMAJNJLMU-UHFFFAOYSA-N; ChEBI 146020; reaction: NADH + O2 + H+ + Toralactone => NAD + CO2 + 1-(3,4,5-trihydroxy-7-methoxynaphthalen-2-yl)propan-2-one (rxn55361)
an alpha-Neu5Ac-(2->3)-beta-D-Gal-(1->3)-[alpha-L-Fuc-(1->4)]-beta-D-GlcNAc derivative (cpd38781): formula C31H50N2O23R, charge -1; SMILES *O[C@@H]1O[C@H](CO)[C@@H](O[C@@H]2O[C@@H](C)[C@@H](O)[C@@H](O)[C@@H]2O)[C@H](O[C@@H]2O[C@H](CO)[C@H](O)[C@H](O[C@]3(C(=O)[O-])C[C@H](O)[C@@H](NC(C)=O)[C@H]([C@H](O)[C@H](O)CO)O3)[C@H]2O)[C@H]1NC(C)=O; ChEBI 146022; reaction: GDP-beta-L-fucose + an alpha-Neu5Ac-(2->3)-beta-D-Gal-(1->3)-D-GlcNAc derivative <=> GDP + H+ + an alpha-Neu5Ac-(2->3)-beta-D-Gal-(1->3)-[alpha-L-Fuc-(1->4)]-beta-D-GlcNAc derivative (rxn55359)
N(4)-acetyl-2'-deoxycytidine (cpd38782): formula C11H15N3O5, charge 0; SMILES CC(=O)Nc1ccn([C@H]2C[C@H](O)[C@@H](CO)O2)c(=O)n1; InChIKey RWYFZABPLDFELM-QXFUBDJGSA-N; synonyms 4-acetyl-1-(beta-D-ribofuranosyl)-2'-deoxycytosine; ChEBI 146133; reaction: H2O + N(4)-acetyl-2'-deoxycytidine <=> Acetate + H+ + Deoxycytidine (rxn55365)
N(4)-acetylcytosine (cpd38783): formula C6H7N3O2, charge 0; SMILES CC(=O)Nc1cc[nH]c(=O)n1; InChIKey IJCKBIINTQEGLY-UHFFFAOYSA-N; synonyms 4-(acetylamino)pyrimidine-2(1H)-one; 4-acetylamino-1,2-dihydro-2-pyrimidone; N-(1,2-dihydro-2-oxo-4-pyrimidinyl)acetamide; N-(2-oxo-1,2-dihydropyrimidin-4-yl)acetamide; N-acetylcytosine; ChEBI 146134; reaction: H2O + N(4)-acetylcytosine <=> Acetate + H+ + Cytosine (rxn55366)
N-terminal trimethyl-alpha-amino-acid residue (cpd38784): formula C5H10NOR2, charge 1; SMILES *C(=O)[C@H](*)[N+](C)(C)C; ChEBI 146135
ascochlorin (cpd38791): formula C23H28ClO4, charge -1; SMILES CC(/C=C/[C@@]1(C)[C@H](C)CCC(=O)[C@@H]1C)=C\Cc1c([O-])c(Cl)c(C)c(C=O)c1O; InChIKey SETVRSKZJJWOPA-FLDGXQSCSA-M; synonyms (-)-ascochlorin(1-); 2-chloro-4-formyl-5-hydroxy-3-methyl-6-{(2E,4E)-3-methyl-5-[(1R,2R,6R)-1,2,6-trimethyl-3-oxocyclohexyl]penta-2,4-dien-1-yl}phenolate; antibiotic LL-Z1272gamma(1-); ascochlorin anion; ilicicolin D(1-); ChEBI 146157; reaction: NADPH + O2 + H+ + ilicicolin C => 2 H2O + NADP + ascochlorin (rxn55397)
ascofuranone (cpd38794): formula C23H28ClO5, charge -1; SMILES C/C(=C\Cc1c([O-])c(Cl)c(C)c(C=O)c1O)CC/C=C(\C)[C@@H]1CC(=O)C(C)(C)O1; InChIKey VGYPZLGWVQQOST-JUERRSSISA-M; synonyms 2-chloro-6-{(2E,6E)-7-[(2S)-5,5-dimethyl-4-oxotetrahydrofuran-2-yl]-3-methylocta-2,6-dien-1-yl}-4-formyl-5-hydroxy-3-methylphenolate; ascofuranone anion; ChEBI 146160; reaction: Sulfur-Acceptors + ascofuranol <=> 2 H+ + Donor-H2 + ascofuranone (rxn55400)
(9Z)-hexadecenamide (cpd38795): formula C16H31NO, charge 0; SMILES CCCCCC/C=C\CCCCCCCC(N)=O; InChIKey YRPQTVNCCVPGFA-FPLPWBNLSA-N; synonyms (9Z)-9-hexadecenamide; (9Z)-hexadec-9-enamide; (Z)-9-hexadecenamide; (Z)-hexadec-9-enamide; ChEBI 146162; reaction: H2O + (9Z)-hexadecenamide => NH3 + Palmitoleic acid (rxn55370)
(8Z,11Z,14Z)-eicosatrienamide (cpd38796): formula C20H35NO, charge 0; SMILES CCCCC/C=C\C/C=C\C/C=C\CCCCCCC(N)=O; InChIKey FEEKQVCOKHTLSP-QNEBEIHSSA-N; synonyms (8Z,11Z,14Z)-icosa-8,11,14-trienamide; (Z,Z,Z)-icosa-8,11,14-trienamide; all-cis-icosa-8,11,14-eicosatrienamide; all-cis-icosa-8,11,14-icosatrienamide; ChEBI 146163; reaction: H2O + (8Z,11Z,14Z)-eicosatrienamide => NH3 + 8,11,14-Icosatrienoate (rxn55374)
(11Z,14Z,17Z)-eicosatrienamide (cpd38797): formula C20H35NO, charge 0; SMILES CC/C=C\C/C=C\C/C=C\CCCCCCCCCC(N)=O; InChIKey BWADZBIKQNRUPR-PDBXOOCHSA-N; synonyms (11Z,14Z,17Z)-icosa-11,14,17-trienamide; (Z,Z,Z)-icosa-11,14,17-trienamide; all-cis-icosa-11,14,17-eicosatrienamide; all-cis-icosa-11,14,17-icosatrienamide; cis,cis,cis-11,14,17-eicosatrienamide; cis,cis,cis-11,14,17-icosatrienamide; ChEBI 146164; reaction: H2O + (11Z,14Z,17Z)-eicosatrienamide => NH3 + ETA (rxn55375)
(11Z,14Z)-eicosadienamide (cpd38798): formula C20H37NO, charge 0; SMILES CCCCC/C=C\C/C=C\CCCCCCCCCC(N)=O; InChIKey NAVGEXCVGUBSOQ-HZJYTTRNSA-N; synonyms (11Z,14Z)-icosa-11,14-dienamide; (Z,Z)-icosa-11,14-dienamide; 11,14-cis-eicosadienamide; all-cis-11,14-eicosadienamide; all-cis-11,14-icosadienamide; cis-11,14-eicosadienamide; cis-11,14-icosadienamide; ChEBI 146165; reaction: H2O + (11Z,14Z)-eicosadienamide => NH3 + Icosadienoic acid (rxn55376)